N-dodecanoyl-1,2-di-(9Z-octadecenoyl)-sn-glycero-3-phosphoethanolamine + H2O = N-dodecanoylethanolamine + 1,2-di-(9Z-octadecenoyl)-sn-glycero-3-phosphate + H(+)
Rhea reaction RHEA:45556

Participants:
- N-dodecanoyl-1,2-di-(9Z-octadecenoyl)-sn-glycero-3-phosphoethanolamine [N-lauroyl-1,2-dioleoyl-sn-glycero-3-phosphoethanolamine(1−)]: CHEBI:85294; formula C53H99NO9P, charge -1; SMILES CCCCCCCC/C=C\CCCCCCCC(=O)OC[C@H](COP(=O)([O-])OCCNC(=O)CCCCCCCCCCC)OC(=O)CCCCCCC/C=C\CCCCCCCC
- H2O [water]: CHEBI:15377; formula H2O, charge 0; SMILES O
- N-dodecanoylethanolamine [N-(dodecanoyl)ethanolamine]: CHEBI:85263; formula C14H29NO2, charge 0; SMILES CCCCCCCCCCCC(=O)NCCO
- 1,2-di-(9Z-octadecenoyl)-sn-glycero-3-phosphate [1,2-dioleoyl-sn-glycero-3-phosphate(2−)]: CHEBI:74546; formula C39H71O8P, charge -2; SMILES CCCCCCCC/C=C\CCCCCCCC(=O)OC[C@H](COP(=O)([O-])[O-])OC(=O)CCCCCCC/C=C\CCCCCCCC
- H(+) [hydron]: CHEBI:15378; formula H, charge 1; SMILES [H+]
Reaction SMILES (left to right): CCCCCCCC/C=C\CCCCCCCC(=O)OC[C@H](COP(=O)([O-])OCCNC(=O)CCCCCCCCCCC)OC(=O)CCCCCCC/C=C\CCCCCCCC.[H]O[H]>>CCCCCCCCCCCC(=O)NCCO.CCCCCCCC/C=C\CCCCCCCC(=O)OC[C@H](COP(=O)([O-])[O-])OC(=O)CCCCCCC/C=C\CCCCCCCC.[H+]
Status: approved, chemically balanced.
Gene Ontology function: GO:0070290 N-acylphosphatidylethanolamine-specific phospholipase D activity
Specific form of: an N-acyl-1,2-diacyl-sn-glycero-3-phosphoethanolamine + H2O = an N-acylethanolamine + a 1,2-diacyl-sn-glycero-3-phosphate + H(+) (RHEA:33159)

Enzymes curated in Swiss-Prot (5 proteins, 5 organisms):
- Rattus norvegicus (Rat): Napepld, N-acyl-phosphatidylethanolamine-hydrolyzing phospholipase D (Q769K2; physiological direction left-to-right; experimental; PMID:16527816)
- Bos taurus (Bovine): NAPEPLD, N-acyl-phosphatidylethanolamine-hydrolyzing phospholipase D (Q58CN9; physiological direction left-to-right; by similarity)
- Homo sapiens (Human): NAPEPLD, N-acyl-phosphatidylethanolamine-hydrolyzing phospholipase D (Q6IQ20; physiological direction left-to-right; by similarity)
- Mus musculus (Mouse): Napepld, N-acyl-phosphatidylethanolamine-hydrolyzing phospholipase D (Q8BH82; physiological direction left-to-right; by similarity)
- Pongo abelii (Sumatran orangutan) (Pongo pygmaeus abelii): NAPEPLD, N-acyl-phosphatidylethanolamine-hydrolyzing phospholipase D (Q5RCU3; physiological direction left-to-right; by similarity)

Literature: PMID:16527816
